Sulfur Metabolism Under Stress
Sulfur Metabolism Under Stress. Colin G. Miller, et al. Antioxid Redox Signal.  December 1, 2020;33(16):1158-1173. PMC7699002, F1

Basal mammalian S-metabolism. Major cellular pathways are shaded to distinguish those that are NADPH dependent (blue), those in which the S must come entirely from extracellular Met sources (red), those in which the sulfur can come from either Met in an NADPH-independent process or from cystine in an NADPH-dependent process (green), and those in which the S can come from Met, cystine, or inorganic sulfite or sulfate (brown). Red boxes denote the following: [1] the Met cycle, [2] trans-sulfuration, and [3] the polyamine synthesis (methionine salvage) pathway. Dashed arrows denote multistep processes. Abbreviations are listed in Abbreviations Used section. Different cell types will have different activities of the various pathways; arrow weights reflect predictions of approximate flux in liver hepatocytes under basal states. As discussed in the text, stresses will variously affect flux rates at many points in these pathways. Color images are available online.

Text mining of the figure suggests these Homo sapiens genes: MTR, CTH, GSR, FES
